Glycogen biosynthesis in Clostridium botulinum (strain Eklund 17B / Type B)

Class: Glycan biosynthesis

Member: Glycogen synthase, gene glgA (CLL_A3416), UniProt B2TR28, EC 2.4.1.21
  [(1->4)-alpha-D-glucosyl](n) + ADP-alpha-D-glucose = [(1->4)-alpha-D-glucosyl](n+1) + ADP + H(+) [RHEA:18189]
  Function: Synthesizes alpha-1,4-glucan chains using ADP-glucose.
  Evidence for the pathway: by sequence model
Member: Glucose-1-phosphate adenylyltransferase, gene glgC (CLL_A3413), UniProt B2TR25, EC 2.7.7.27
  alpha-D-glucose 1-phosphate + ATP + H(+) = ADP-alpha-D-glucose + diphosphate [RHEA:12120]
  Evidence for the pathway: by sequence model
